Enzyme: ribonuclease P4
EC 3.1.26.7
Class: Hydrolases > Acting on ester bonds > Endoribonucleases producing 5'-phosphomonoesters

Reaction:
- Endonucleolytic cleavage of RNA, removing 3'-extranucleotides from tRNA precursor

History:
- EC 3.1.26.7 created 1984

References:
- Sekiya T et al. Total synthesis of a tyrosine suppressor transfer RNA gene. XVII. Transcription, in vitro, of the synthetic gene and processing of the primary transcript to transfer RNA. J Biol Chem 254:5802-16 (1979) PMID:109442
